Labeling patterns from [3-13C]glucose resulting from the pentose phosphate pathway (PPP), glycolysis, and tricarboxylic acid (TCA) cycle activity
Quantitative importance of the pentose phosphate pathway determined by incorporation of 13C from [2-13C]- and [3-13C]glucose into TCA cycle intermediates and neurotransmitter amino acids in functionally intact neurons. Eva M F Brekke, et al. J Cereb Blood Flow Metab. 2012 Sep;32(9):1788-1799. PMC3434630, F2

Labeling patterns from [3-13C]glucose resulting from the pentose phosphate pathway (PPP), glycolysis, and tricarboxylic acid (TCA) cycle activity. The circles symbolize the carbon backbone of the molecules. Dark grey circles mark the position of the label resulting from the PPP. Filled circles indicate that all the molecules are labeled in the position indicated. Half-filled circles indicate that 50% of the molecules formed are labeled in that position. Grey crosses mark the position of the label resulting from glycolysis. Panel A displays glycolysis (right) and the PPP (left). Panel B displays labeling from acetyl CoA derived from either PPP or glycolysis in TCA cycle metabolites and glutamate and γ-amino butyric acid (GABA). Small circles indicate the molecules that are formed from the second turn of the TCA cycle. For simplicity, glyco-phosphates are not included, and only condensation of oxaloacetate with unlabeled acetyl CoA is shown for the second turn. α-KG, α-ketoglutarate; G-3-P, glyceraldehydes-3-phosphate.
